Organism: Rattus norvegicus
Source: PhosphoSitePlus regulatory sites

Modified sites with a known effect (4):
- S124 phosphorylation: GDEEEPDsAPEKGRS | process: apoptosis, inhibited; transcription, induced | PMID 24457960
- T155 phosphorylation: LREKRRStGVVNIPA | process: apoptosis, induced; transcription, altered | PMID 15657440
- S223 phosphorylation: GRYKSTIsAPEEEIL | domain ATG16 | process: apoptosis, inhibited; transcription, induced | PMID 24457960
- S249 phosphorylation: SRHNRDTsAPANFAS | domain ATG16; DUF724; DUF4164 | function: intracellular localization | process: apoptosis, inhibited | note: phosphorylation by Akt prevents apoptosis | PMID 16209943

Protein: Pawr (pro-apoptotic WT1 regulator)
Protein type: Apoptosis
UniProt: Q62627
